# Lin28b (lin-28 RNA binding posttranscriptional regulator B)

Organism: Homo sapiens
Source: OmniPath curated lncRNA targets

Targets, direction not stated (1):
- BIRC5 (baculoviral IAP repeat containing 5): ncRDeathDB; PMID 24386298
